Pathway figure: Oxidative Stress as a Central Driver of Cardiovascular Pathophysiology
Paper: Next-Generation Antioxidants in Cardiovascular Disease: Mechanistic Insights and Emerging Therapeutic Strategies. Desh Deepak Singh, et al. Antioxidants (Basel). 2026 Feb;15(2). PMC12938358, F1

Caption: Oxidative Stress as a Central Driver of Cardiovascular Pathophysiology. Solid arrows indicate established mechanistic pathways, whereas the dashed line denotes an indirect or multistep association between oxidative stress and the generation of reactive oxygen and nitrogen species (ROS/RNS)
